Immunology of resolving infection and disease progression to Leishmania For both T helper 1 (TH1)- and TH2-cell differentiations, antigens are presented to naive CD4+ T cells by dendritic cells (DCs)
Human Immunodeficiency Virus and Leishmaniasis. Navid Ezra, et al. J Glob Infect Dis. 2010 Sep-Dec;2(3):248-257. PMC2946682, F1

The immunology of resolving infection and disease progression to Leishmania For both T helper 1 (TH1)- and TH2-cell differentiations, antigens are presented to naive CD4+ T cells by dendritic cells (DCs). The interaction of co-stimulatory molecules with their respective ligands, together with the local cytokine environment, promotes the differentiation of naive T cells into interferon- γ (IFN-γ)-secreting TH1 cells or interleukin-4 (IL-4)-secreting TH2 cells. In TH1-cell development, certain pathogens or pathogen-associated molecular patterns (PAMPs) trigger antigen-presenting cells, through toll-like receptors (TLRs), to secrete IL-12, which promotes the differentiation of naive T cells into IFN-γ-secreting TH1 cells. In TH2-cell development, the inability of antigen to activate DCs to produce IL-12 results in a default pathway of naive T-cell differentiation into IL-4-secreting TH2 cells
